Srebf1 (MGI:MGI:107606)
GO-CAM causal activity model. Organism: Mus musculus.

Annotated activities:
- Srebf1 has DNA binding [direct assay: PMID 11829742]
- Srebf1 has DNA-binding transcription factor activity, RNA polymerase II-specific; occurs in SO:0001668 [direct assay: PMID 22331133]
- Srebf1 has RNA polymerase II cis-regulatory region sequence-specific DNA binding [direct assay: PMID 22331133]
- Srebf1 has chromatin binding; input Irs2 [direct assay: PMID 17074803]
- Srebf1 has chromatin binding; input Fasn [direct assay: PMID 15637161]
- Srebf1 has chromatin binding; input Acacb [direct assay: PMID 19564420]
- Srebf1 has chromatin binding; input Pck1 [direct assay: PMID 17074803]
- Srebf1 has chromatin binding; input Srebf1 [direct assay: PMID 17074803]
- Srebf1 acts causally upstream of or within negative regulation of transcription by RNA polymerase II (input Esr1) [genetic interaction: PMID 17636037]
- Srebf1 acts causally upstream of or within regulation of insulin secretion [mutant phenotype: PMID 18178930]
- Srebf1 acts causally upstream of or within fat cell differentiation [mutant phenotype: PMID 22331133]
- Srebf1 acts causally upstream of or within regulation of heart rate by chemical signal [mutant phenotype: PMID 18060044]
- Srebf1 acts causally upstream of or within negative regulation of insulin secretion [mutant phenotype: PMID 16890542]
- Srebf1 acts causally upstream of or within regulation of fatty acid metabolic process [mutant phenotype: PMID 19564420]
- Srebf1 acts causally upstream of or within negative regulation of transcription by RNA polymerase II (input Nr1h4) [genetic interaction: PMID 17636037]
- Srebf1 acts causally upstream of or within mRNA transcription by RNA polymerase II [direct assay: PMID 22331133]
- Srebf1 acts causally upstream of or within positive regulation of transcription by RNA polymerase II (input Srebf1) [direct assay: PMID 14654692, PMID 17074803]
- Srebf1 acts causally upstream of or within negative regulation of transcription by RNA polymerase II (input Pck1) [direct assay: PMID 17074803]
- Srebf1 acts causally upstream of or within negative regulation of transcription by RNA polymerase II (input Nr1i3) [genetic interaction: PMID 17636037]
- Srebf1 acts causally upstream of or within positive regulation of transcription by RNA polymerase II (input Fas) [direct assay: PMID 14654692]
- Srebf1 acts causally upstream of or within insulin receptor signaling pathway [direct assay: PMID 17074803]
- Srebf1 acts causally upstream of or within positive regulation of transcription by RNA polymerase II (input Kcnj3) [direct assay: PMID 18060044]
- Srebf1 acts causally upstream of or within response to glucose [mutant phenotype: PMID 18178930]
- Srebf1 acts causally upstream of or within negative regulation of transcription by RNA polymerase II (input Cyp7a1) [genetic interaction: PMID 17636037]
- Srebf1 acts causally upstream of or within positive regulation of triglyceride biosynthetic process [mutant phenotype: PMID 16046411]
- Srebf1 acts causally upstream of or within positive regulation of cholesterol biosynthetic process [mutant phenotype: PMID 16046411, PMID 9329978]
- Srebf1 acts causally upstream of or within positive regulation of transcription by RNA polymerase II (input Sytl4) [direct assay: PMID 16890542]
- Srebf1 acts causally upstream of or within regulation of DNA-templated transcription [direct assay: PMID 12242332]
- Srebf1 acts causally upstream of or within negative regulation of transcription by RNA polymerase II (input Nr1i2) [genetic interaction: PMID 17636037]
- Srebf1 acts causally upstream of or within positive regulation of transcription by RNA polymerase II [direct assay: PMID 9329978]
- Srebf1 has protein binding; input Smarca2 [physical interaction: PMID 17074803]
- Srebf1 has protein binding; input Hnf4a [physical interaction: PMID 17636037]
- Srebf1 has protein binding; input Twist2 [physical interaction: PMID 14654692]
- Srebf1 has protein binding; input Zbtb7c [physical interaction: PMID 22331133]
- Srebf1 has protein binding; input Smarca4 [physical interaction: PMID 17074803]
- Srebf1 has protein binding; input Smarcc1 [physical interaction: PMID 17074803]
- Srebf1 has sequence-specific DNA binding; input Srebf1 [direct assay: PMID 14654692]
- Srebf1 has sequence-specific DNA binding; input Fas [direct assay: PMID 14654692]
- Srebf1 has transcription cis-regulatory region binding; input Acss2 [direct assay: PMID 11739104]
Other statements:
- Srebf1 (located in cytoplasm) [direct assay: PMID 16100574]
- Srebf1 (located in nucleus) [direct assay: PMID 22331133]